Curated chemical-gene interactions, Comparative Toxicogenomics Database
Organism: Oryctolagus cuniculus

Interactions in context:
- the compound inhibits the reaction [Tetrachlorodibenzodioxin results in increased expression of CYP1A1 mRNA] (PMID 20153503)
- the compound inhibits the reaction [Tetrachlorodibenzodioxin results in increased expression of CYP1A1 protein] (PMID 20153503)
- the compound inhibits the reaction [Tetrachlorodibenzodioxin affects the localization of PRKCD protein] (PMID 20846705)

Effects on cell and tissue processes:
- the compound inhibits the reaction [Tetrachlorodibenzodioxin results in increased response to oxidative stress], in Chondrocytes, Cells, Cultured (PMID 20153503)

Compound: alpha-naphthoflavone (MeSH C011512)
